MNXR115842: (S)-dihydroorotate:quinone oxidoreductase

Reaction: an electron-transfer quinol (MNXM162252) + orotate (MNXM235) = (S)-dihydroorotate (MNXM252) + an electron-transfer quinone (MNXM2824)
Mass and charge balanced.
Compounds:
- an electron-transfer quinol (MNXM162252; metacycM:ETR-Quinols), C6H2O2*4, charge 0, SMILES [*]C1=C([*])C(O)=C([*])C([*])=C1O
- orotate (MNXM235; chebi:30839), C5H3N2O4, charge -1, SMILES O=C1C=C(C(=O)[O-])NC(=O)N1
- (S)-dihydroorotate (MNXM252; chebi:30864), C5H5N2O4, charge -1, SMILES O=C1C[C@@H](C(=O)[O-])NC(=O)N1
- an electron-transfer quinone (MNXM2824; metacycM:ETR-Quinones), C6O2*4, charge 0, SMILES [*]C1=C([*])C(=O)C([*])=C([*])C1=O
EC numbers: 1.3.5.2 (dihydroorotate dehydrogenase (quinone))

The same reaction in each source database:
- MetaCyc DIHYDROOROTATE-DEHYDROGENASE-RXN: an electron-transfer quinone + (S)-dihydroorotate => an electron-transfer quinol + orotate
- ModelSEED rxn19489 ((S)-dihydroorotate:quinone oxidoreductase; (S)-dihydroorotate:(acceptor) oxidoreductase; (S)-dihydroorotate:acceptor oxidoreductase; DHOD; DHOD (ambiguous); DHODH; DHODase (ambiguous); DHOdehase; DHOdehase (ambiguous); DIHYDROOROTATE-DEHYDROGENASE-RXN.c; dihydroorotate dehydrogenase (quinone); dihydroorotate:ubiquinone oxidoreductase): S-Dihydroorotate + ETR-Quinones = Orotate + ETR-Quinols
- ModelSEED rxn19514 ((S)-dihydroorotate:quinone oxidoreductase; (S)-dihydroorotate:(acceptor) oxidoreductase; (S)-dihydroorotate:acceptor oxidoreductase; DHOD; DHOD (ambiguous); DHODH; DHODase (ambiguous); DHOdehase; DHOdehase (ambiguous); DIHYDROOROTATE-DEHYDROGENASE-RXN.p; dihydroorotate dehydrogenase (quinone); dihydroorotate:ubiquinone oxidoreductase): S-Dihydroorotate + ETR-Quinones = Orotate + ETR-Quinols
- ModelSEED rxn27797 (dihydroorotate dehydrogenase (quinone); (S)-dihydroorotate:(acceptor) oxidoreductase; (S)-dihydroorotate:acceptor oxidoreductase; (S)-dihydroorotate:quinone oxidoreductase; DHOD; DHOD (ambiguous); DHODH; DHODase (ambiguous); DHOdehase; DHOdehase (ambiguous); DIHYDROOROTATE-DEHYDROGENASE-RXN.w; dihydroorotate:ubiquinone oxidoreductase): S-Dihydroorotate + ETR-Quinones = Orotate + ETR-Quinols
- ModelSEED rxn38080 (DHOdehase; (S)-dihydroorotate:(acceptor) oxidoreductase; (S)-dihydroorotate:acceptor oxidoreductase; (S)-dihydroorotate:quinone oxidoreductase; DHOD; DHOD (ambiguous); DHODH; DHODase (ambiguous); DHOdehase (ambiguous); DIHYDROOROTATE-DEHYDROGENASE-RXN.e; dihydroorotate dehydrogenase (quinone); dihydroorotate:ubiquinone oxidoreductase): S-Dihydroorotate + ETR-Quinones = Orotate + ETR-Quinols
